Capsule polysaccharide biosynthesis in Mycobacterium leprae (strain Br4923)

Class: Capsule biogenesis

Member: Glucose-1-phosphate adenylyltransferase, gene glgC (MLBr01069), UniProt B8ZQY9, EC 2.7.7.27
  alpha-D-glucose 1-phosphate + ATP + H(+) = ADP-alpha-D-glucose + diphosphate [RHEA:12120]
  Evidence for the pathway: curator inference
